# Dibutyl adipate
KEGG compound C14253
Also called: Di-n-butyl adipate

Properties:
Formula: C14H26O4
Exact mass: 258.1831
Mol weight: 258.3538

Cross-references:
CAS: 105-99-7
PubChem: 7847063
ChEBI: 34686
NIKKAJI: J5.048B
